Type: chemical
Organism: Homo sapiens

Targets:
- [this chemical] up-regulates the activity of ADRB2 by chemical activation. PMID 20590599

Regulator: 8-hydroxy-5-[1-hydroxy-2-(propan-2-ylamino)butyl]-1H-quinolin-2-one
Identifier: CHEBI:91585